Possible Homo sapiens genes, matched automatically to the figure's text: STK11, PRKAA1, PRKAA2, PRKAB1, PRKAB2, PRKAG1, PRKAG2, PRKAG3, GFPT2, KRAS, NRAS

Caption: Metabolic alterations mediated by concurrent mutations of KRAS and LKB1 render cells dependent on GFPT2 for hexosamine synthesis. Uptake of glucose and glutamine is elevated by mutant KRAS, establishing the environment favoring hexosamine synthesis. LKB1 loss in the context of KRAS mutation, which leads to loss of AMPK activation, then enhances HBP through GFPT2. Increased GFPT2 activity may also contribute to the glutamate pool for anaplerosis in the mitochondria. α KG, α -ketoglutaric acid.
Paper: The hexosamine biosynthesis pathway is a targetable liability in KRAS/LKB1-mutant lung cancer. Jiyeon Kim, et al. Nat Metab. ;2(12):1401-1412. PMC7744327, F7
Pathway figure: Illustration of the HBP and tricarboxylic acid (TCA) cycle
